Methamphetamine (part 3 of 4)
Rattus norvegicus, Comparative Toxicogenomics Database, MeSH D008694

- SCH 23390 inhibits the reaction [Methamphetamine results in increased expression of MANF mRNA] (PMID 19564919)
- Methamphetamine results in increased lipidation of and affects the localization of MAP1LC3B protein (PMID 34374793)
- STX17 protein inhibits the reaction [Methamphetamine results in increased lipidation of MAP1LC3B protein] (PMID 34374793)
- [Methamphetamine co-treated with SCH 23390] affects the expression of MASTL mRNA (PMID 19564919)
- [Methamphetamine co-treated with SCH 23390] results in increased expression of MC4R mRNA (PMID 19564919)
- [Methamphetamine co-treated with SCH 23390] results in decreased expression of MCM8 mRNA (PMID 19564919)
- [Methamphetamine co-treated with SCH 23390] results in decreased expression of MFSD10 mRNA (PMID 19564919)
- [Methamphetamine co-treated with SCH 23390] results in decreased expression of MN1 mRNA (PMID 19564919)
- [Methamphetamine co-treated with SCH 23390] results in decreased expression of MPG mRNA (PMID 19564919)
- Lithium inhibits the reaction [Methamphetamine results in increased expression of MRPL18 mRNA] (PMID 19149911)
- Valproic Acid inhibits the reaction [Methamphetamine results in increased expression of MRPL41 mRNA] (PMID 19149911)
- Lithium inhibits the reaction [Methamphetamine results in increased expression of MRPL53 mRNA] (PMID 19149911)
- MT3 protein results in decreased susceptibility to Methamphetamine (PMID 20801194)
- Methamphetamine results in increased expression of and results in increased phosphorylation of MTOR protein (PMID 35863504)
- Taurine inhibits the reaction [Methamphetamine results in decreased phosphorylation of MTOR protein] (PMID 23041169)
- [Methamphetamine co-treated with SCH 23390] results in decreased expression of MUS81 mRNA (PMID 19564919)
- Lactulose inhibits the reaction [Methamphetamine results in increased expression of MYD88 protein] (PMID 30450033)
- [Methamphetamine co-treated with SCH 23390] affects the expression of MYLK mRNA (PMID 19564919)
- [Methamphetamine co-treated with SCH 23390] results in increased expression of NAB2 mRNA (PMID 19564919)
- [Methamphetamine co-treated with SCH 23390] results in decreased expression of NDST3 mRNA (PMID 19564919)
- [Methamphetamine co-treated with SCH 23390] results in decreased expression of NEURL2 mRNA (PMID 19564919)
- SCH 23390 inhibits the reaction [Methamphetamine affects the localization of NFATC3 protein] (PMID 15644446)
- [Methamphetamine co-treated with SCH 23390] results in decreased expression of NFATC4 mRNA (PMID 19564919)
- SCH 23390 inhibits the reaction [Methamphetamine affects the localization of NFATC4 protein] (PMID 15644446)
- Lactulose promotes the reaction [Methamphetamine results in increased expression of NFE2L2 mRNA] (PMID 30450033)
- SCH 23390 inhibits the reaction [Methamphetamine affects the localization of NFE2L2 protein] (PMID 19564919)
- SCH 23390 inhibits the reaction [Methamphetamine results in increased expression of NFE2L2 mRNA] (PMID 19564919)
- [Methamphetamine co-treated with SCH 23390] results in increased expression of NFIL3 mRNA (PMID 19564919)
- [Methamphetamine co-treated with NGF protein] affects the abundance of Peroxynitrous Acid (PMID 12105096)
- [Methamphetamine co-treated with SCH 23390] affects the expression of NKX2-6 mRNA (PMID 19564919)
- [Methamphetamine co-treated with SCH 23390] results in decreased expression of NKX6-2 mRNA (PMID 19564919)
- VEGFA protein affects the reaction [Methamphetamine results in increased phosphorylation of NOS3 protein] (PMID 35975811)
- [Methamphetamine co-treated with SCH 23390] results in decreased expression of NOTUM mRNA (PMID 19564919)
- [Methamphetamine co-treated with SCH 23390] results in increased expression of NPAS4 mRNA (PMID 19564919)
- [Methamphetamine co-treated with SCH 23390] results in increased expression of NPTX2 mRNA (PMID 19564919)
- [Methamphetamine co-treated with SCH 23390] results in increased expression of NR4A2 mRNA (PMID 19564919)
- [Methamphetamine co-treated with SCH 23390] results in increased expression of NR4A3 mRNA (PMID 19564919)
- [Methamphetamine co-treated with SCH 23390] results in decreased expression of NRM mRNA (PMID 19564919)
- [Methamphetamine co-treated with SCH 23390] results in increased expression of NUP210L mRNA (PMID 19564919)
- [Methamphetamine co-treated with SCH 23390] results in decreased expression of OBSL1 mRNA (PMID 19564919)
- [Methamphetamine co-treated with SCH 23390] results in decreased expression of OGG1 mRNA (PMID 19564919)
- [CTAP octapeptide binds to and results in decreased activity of OPRM1 protein] which results in decreased susceptibility to Methamphetamine (PMID 20298714)
- [Methamphetamine co-treated with SCH 23390] results in decreased expression of OR14J3D mRNA (PMID 19564919)
- [Methamphetamine co-treated with SCH 23390] results in increased expression of OR1O11C mRNA (PMID 19564919)
- [Methamphetamine co-treated with SCH 23390] results in increased expression of OXGR1 mRNA (PMID 19564919)
- [Methamphetamine co-treated with SCH 23390] affects the expression of OXT mRNA (PMID 19564919)
- [Methamphetamine co-treated with SCH 23390] results in increased expression of P4HA1 mRNA (PMID 19564919)
- [Methamphetamine co-treated with SCH 23390] results in increased expression of P4HA2 mRNA (PMID 19564919)
- [Methamphetamine co-treated with SCH 23390] results in decreased expression of PADI6 mRNA (PMID 19564919)
- [Methamphetamine co-treated with SCH 23390] affects the expression of PARD6G mRNA (PMID 19564919)
- 3-methyladenine promotes the reaction [Methamphetamine results in increased cleavage of PARP1 protein] (PMID 34374793)
- 4-phenylbutyric acid inhibits the reaction [Methamphetamine results in increased cleavage of PARP1 protein] (PMID 34214594)
- bafilomycin A1 promotes the reaction [Methamphetamine results in increased cleavage of PARP1 protein] (PMID 34374793)
- Chloroquine promotes the reaction [Methamphetamine results in increased cleavage of PARP1 protein] (PMID 34374793)
- Lactulose inhibits the reaction [Methamphetamine results in increased expression of PARP1 protein modified form] (PMID 30450033)
- Sirolimus inhibits the reaction [Methamphetamine results in increased cleavage of PARP1 protein] (PMID 34374793)
- STX17 protein inhibits the reaction [Methamphetamine results in increased cleavage of PARP1 protein] (PMID 34374793)
- wedelolactone inhibits the reaction [Methamphetamine results in increased cleavage of PARP1 protein] (PMID 25631491)
- [Methamphetamine co-treated with SCH 23390] results in decreased expression of PCLAF mRNA (PMID 19564919)
- [Methamphetamine co-treated with SCH 23390] results in decreased expression of PCSK1 mRNA (PMID 19564919)
- [Methamphetamine co-treated with SCH 23390] results in decreased expression of PDE8A mRNA (PMID 19564919)
- Luteolin inhibits the reaction [Methamphetamine results in increased expression of PDGFB mRNA] (PMID 32035215)
- SCH 23390 inhibits the reaction [Methamphetamine results in increased expression of PDIA4 mRNA] (PMID 19564919)
- [Methamphetamine co-treated with SCH 23390] results in increased expression of PDK4 mRNA (PMID 19564919)
- CTAP octapeptide inhibits the reaction [Methamphetamine results in increased expression of PDYN mRNA] (PMID 20298714)
- [Methamphetamine co-treated with SCH 23390] results in decreased expression of PEMT mRNA (PMID 19564919)
- [Methamphetamine co-treated with SCH 23390] results in decreased expression of PGAP6 mRNA (PMID 19564919)
- [Methamphetamine co-treated with SCH 23390] results in decreased expression of PIK3R5 mRNA (PMID 19564919)
- [Methamphetamine co-treated with SCH 23390] results in increased expression of PIK3R6 mRNA (PMID 19564919)
- [Methamphetamine co-treated with SCH 23390] results in decreased expression of PITX3 mRNA (PMID 19564919)
- [Methamphetamine co-treated with SCH 23390] results in increased expression of PKP2 mRNA (PMID 19564919)
- [Methamphetamine co-treated with SCH 23390] results in increased expression of PLA1A mRNA (PMID 19564919)
- [Methamphetamine co-treated with SCH 23390] results in increased expression of PLAGL1 mRNA (PMID 19564919)
- [Methamphetamine co-treated with SCH 23390] results in increased expression of PLAT mRNA (PMID 19564919)
- candesartan cilexetil inhibits the reaction [Methamphetamine results in increased expression of PLCB1 protein] (PMID 33421459)
- [Methamphetamine co-treated with SCH 23390] results in increased expression of PLEKHF1 mRNA (PMID 19564919)
- [Methamphetamine co-treated with SCH 23390] affects the expression of PMCH mRNA (PMID 19564919)
- [Methamphetamine co-treated with SCH 23390] results in increased expression of PPIP5K2 mRNA (PMID 19564919)
- SCH 23390 inhibits the reaction [Methamphetamine results in increased expression of PPP1R15A mRNA] (PMID 19564919)
- SCH 23390 inhibits the reaction [Methamphetamine results in increased expression of PPP3CA protein] (PMID 15644446)
- SCH 23390 inhibits the reaction [Methamphetamine results in increased expression of PPP3CB protein] (PMID 15644446)
- SCH 23390 inhibits the reaction [Methamphetamine results in increased expression of PPP3R2 protein] (PMID 15644446)
- [Methamphetamine co-treated with SCH 23390] affects the expression of PRG4 mRNA (PMID 19564919)
- gastrodin inhibits the reaction [Methamphetamine results in decreased expression of and results in decreased phosphorylation of PRKACA protein] (PMID 32162539)
- Methamphetamine results in decreased expression of and results in decreased phosphorylation of PRKACA protein (PMID 32162539)
- Lithium inhibits the reaction [Methamphetamine results in increased expression of PRKCE mRNA] (PMID 19149911)
- [Methamphetamine co-treated with SCH 23390] results in increased expression of PROK2 mRNA (PMID 19564919)
- [Methamphetamine co-treated with SCH 23390] results in decreased expression of PROM1 mRNA (PMID 19564919)
- Luteolin inhibits the reaction [Methamphetamine results in increased expression of PTEN protein] (PMID 32035215)
- [Methamphetamine co-treated with SCH 23390] results in decreased expression of PTH1R mRNA (PMID 19564919)
- 3-((2-methyl-1,3-thiazol-4-yl)ethynyl)pyridine inhibits the reaction [Methamphetamine results in decreased expression of PTPN5 protein alternative form] (PMID 23711322)
- [Methamphetamine co-treated with SCH 23390] results in decreased expression of PYCARD mRNA (PMID 19564919)
- Lithium inhibits the reaction [Methamphetamine results in decreased expression of QARS1 mRNA] (PMID 19149911)
- Valproic Acid inhibits the reaction [Methamphetamine results in decreased expression of QARS1 mRNA] (PMID 19149911)
- [Methamphetamine co-treated with SCH 23390] results in decreased expression of RAB3D mRNA (PMID 19564919)
- [Methamphetamine co-treated with SCH 23390] results in decreased expression of RASL11A mRNA (PMID 19564919)
- [Methamphetamine co-treated with SCH 23390] results in decreased expression of RASSF9 mRNA (PMID 19564919)
- [Methamphetamine co-treated with SCH 23390] results in decreased expression of RBM3 mRNA (PMID 19564919)
- [Methamphetamine co-treated with SCH 23390] results in decreased expression of RBM43 mRNA (PMID 19564919)
- Lactulose inhibits the reaction [Methamphetamine results in increased expression of RELA protein] (PMID 30450033)
- [Methamphetamine co-treated with SCH 23390] affects the expression of RGS1 mRNA (PMID 19564919)
- [Methamphetamine co-treated with SCH 23390] results in decreased expression of RHBDF1 mRNA (PMID 19564919)
- [Methamphetamine co-treated with SCH 23390] affects the expression of RHOD mRNA (PMID 19564919)
- [Methamphetamine co-treated with SCH 23390] results in decreased expression of RIGI mRNA (PMID 19564919)
- [Methamphetamine co-treated with SCH 23390] results in increased expression of RIMS2 mRNA (PMID 19564919)
- [Methamphetamine co-treated with SCH 23390] results in decreased expression of RIPPLY2 mRNA (PMID 19564919)
- [Methamphetamine co-treated with SCH 23390] results in increased expression of RNF225 mRNA (PMID 19564919)
- [Methamphetamine co-treated with SCH 23390] results in decreased expression of RPUSD3 mRNA (PMID 19564919)
- [Methamphetamine co-treated with SCH 23390] results in decreased expression of RTP1 mRNA (PMID 19564919)
- [Methamphetamine co-treated with SCH 23390] results in decreased expression of S100A11 mRNA (PMID 19564919)
- [Methamphetamine co-treated with SCH 23390] results in decreased expression of SERPINB9 mRNA (PMID 19564919)
- [Methamphetamine co-treated with SCH 23390] results in increased expression of SERTAD1 mRNA (PMID 19564919)
- [Methamphetamine co-treated with SCH 23390] results in decreased expression of SFRP2 mRNA (PMID 19564919)
- [Methamphetamine co-treated with SCH 23390] results in increased expression of SGK1 mRNA (PMID 19564919)
- [Methamphetamine co-treated with SCH 23390] results in decreased expression of SIGIRR mRNA (PMID 19564919)
- [Methamphetamine co-treated with SCH 23390] results in increased expression of SIK1 mRNA (PMID 19564919)
- [Methamphetamine co-treated with SCH 23390] results in decreased expression of SIX4 mRNA (PMID 19564919)
- [Methamphetamine co-treated with SCH 23390] results in decreased expression of SLC16A11 mRNA (PMID 19564919)
- [Methamphetamine co-treated with SCH 23390] results in decreased expression of SLC16A13 mRNA (PMID 19564919)
- S-methylthiocitrulline inhibits the reaction [Methamphetamine results in decreased activity of SLC18A2 protein] (PMID 17683483)
- S-methylthiocitrulline inhibits the reaction [Methamphetamine results in decreased expression of SLC18A2 protein] (PMID 17683483)
- [Methamphetamine co-treated with SCH 23390] results in decreased expression of SLC22A13 mRNA (PMID 19564919)
- Methamphetamine inhibits the reaction [SLC22A3 protein results in increased uptake of 1-Methyl-4-phenylpyridinium] (PMID 9830022)
- [Methamphetamine co-treated with SCH 23390] results in decreased expression of SLC35B2 mRNA (PMID 19564919)
- [Methamphetamine co-treated with SCH 23390] results in decreased expression of SLC38A5 mRNA (PMID 19564919)
- [Methamphetamine co-treated with SCH 23390] results in increased expression of SLC39A12 mRNA (PMID 19564919)
- [Methamphetamine co-treated with SCH 23390] results in decreased expression of SLC40A1 mRNA (PMID 19564919)
- [Methamphetamine co-treated with SCH 23390] results in increased expression of SLC5A3 mRNA (PMID 19564919)
- [Methamphetamine co-treated with SCH 23390] results in decreased expression of SLC66A1 mRNA (PMID 19564919)
- [Methamphetamine co-treated with SCH 23390] results in decreased expression of SLC6A13 mRNA (PMID 19564919)
- Methamphetamine inhibits the reaction [(1R-(exo,exo))-3-(4-fluorophenyl)-8-methyl-8- azabicyclo(3.2.1)octane-2-carboxylic acid, methyl ester binds to SLC6A3 protein] (PMID 16897726)
- Methamphetamine inhibits the reaction [Mazindol binds to SLC6A3 protein] (PMID 9132989)
- SLC6A4 protein results in increased susceptibility to Methamphetamine (PMID 10684896)
- [Methamphetamine co-treated with SCH 23390] results in increased expression of SMAD3 mRNA (PMID 19564919)
- Methamphetamine promotes the reaction [SNCA protein binds to SNCA protein] (PMID 25090657)
- SCH 23390 inhibits the reaction [Methamphetamine results in increased expression of SNX27 mRNA alternative form] (PMID 12740601)
- [Methamphetamine co-treated with SCH 23390] results in decreased expression of SOX17 mRNA (PMID 19564919)
- [Methamphetamine co-treated with SCH 23390] results in decreased expression of SOX18 mRNA (PMID 19564919)
- [Methamphetamine co-treated with SCH 23390] results in decreased expression of SPACA9 mRNA (PMID 19564919)
- [Methamphetamine co-treated with SCH 23390] results in decreased expression of SPAG8 mRNA (PMID 19564919)
- [Methamphetamine co-treated with SCH 23390] results in decreased expression of SPATA6L mRNA (PMID 19564919)
- Lactulose promotes the reaction [Methamphetamine results in increased expression of SQSTM1 mRNA] (PMID 30450033)
- STX17 protein inhibits the reaction [Methamphetamine results in increased expression of SQSTM1 protein] (PMID 34374793)
- SCH 23390 inhibits the reaction [Methamphetamine results in increased expression of ST13 mRNA] (PMID 19564919)
- [Methamphetamine co-treated with SCH 23390] results in decreased expression of ST8SIA6 mRNA (PMID 19564919)
- [Methamphetamine co-treated with SCH 23390] results in increased expression of STEAP1 mRNA (PMID 19564919)
- [Methamphetamine co-treated with SCH 23390] results in increased expression of SV2C mRNA (PMID 19564919)
- [Methamphetamine co-treated with SCH 23390] results in increased expression of SWT1 mRNA (PMID 19564919)
- 1-(6-((3-methoxyestra-1,3,5(10)-trien-17-yl)amino)hexyl)-1H-pyrrole-2,5-dione inhibits the reaction [Methamphetamine results in increased expression of SYP protein] (PMID 33421459)
- Melatonin inhibits the reaction [Methamphetamine results in decreased expression of SYP protein] (PMID 19409439)
- [Methamphetamine co-treated with SCH 23390] affects the expression of SYT2 mRNA (PMID 19564919)
- [Methamphetamine co-treated with SCH 23390] results in decreased expression of TAS1R1 mRNA (PMID 19564919)
- [Methamphetamine co-treated with SCH 23390] results in decreased expression of TECTA mRNA (PMID 19564919)
- [Methamphetamine co-treated with SCH 23390] results in increased expression of TENT5A mRNA (PMID 19564919)
- [Methamphetamine co-treated with SCH 23390] results in decreased expression of TERF1 mRNA (PMID 19564919)
- diadenosine tetraphosphate inhibits the reaction [Methamphetamine results in decreased expression of TH protein] (PMID 19442829)
- Lithium inhibits the reaction [Methamphetamine results in decreased expression of TH protein] (PMID 19149911)
- Melatonin inhibits the reaction [Methamphetamine results in decreased expression of TH protein] (PMID 19409439)
- Olanzapine inhibits the reaction [Methamphetamine results in decreased expression of TH protein] (PMID 15276877)
- Valproic Acid inhibits the reaction [Methamphetamine results in decreased expression of TH protein] (PMID 19149911)
- [Methamphetamine co-treated with SCH 23390] results in decreased expression of TIE1 mRNA (PMID 19564919)
- [Methamphetamine co-treated with SCH 23390] results in decreased expression of TLR2 mRNA (PMID 19564919)
- Lactulose inhibits the reaction [Methamphetamine results in increased expression of TLR4 protein] (PMID 30450033)
- [Methamphetamine co-treated with SCH 23390] results in decreased expression of TMEM123 mRNA (PMID 19564919)
- [Methamphetamine co-treated with SCH 23390] results in decreased expression of TMEM125 mRNA (PMID 19564919)
- [Methamphetamine co-treated with SCH 23390] results in decreased expression of TMEM18 mRNA (PMID 19564919)
- [Methamphetamine co-treated with SCH 23390] results in increased expression of TMEM252 mRNA (PMID 19564919)
- [Methamphetamine co-treated with SCH 23390] results in decreased expression of TMTC3 mRNA (PMID 19564919)
- Lactulose inhibits the reaction [Methamphetamine results in increased expression of TNF protein] (PMID 30450033)
- linalool inhibits the reaction [Methamphetamine results in increased expression of TNF protein] (PMID 37729970)
- margatoxin inhibits the reaction [Methamphetamine results in increased secretion of TNF protein] (PMID 24533129)
- Melatonin inhibits the reaction [Methamphetamine results in increased expression of TNF mRNA] (PMID 20374443)
- Metformin inhibits the reaction [Methamphetamine results in increased expression of TNF protein] (PMID 30742852)
- TNF protein results in increased susceptibility to Methamphetamine (PMID 16828290)
- Luteolin inhibits the reaction [Methamphetamine results in increased expression of TP53 protein] (PMID 32035215)
- Lactulose inhibits the reaction [Methamphetamine results in increased expression of TRAF6 protein] (PMID 30450033)
- [Methamphetamine co-treated with SCH 23390] results in increased expression of TSC22D3 mRNA (PMID 19564919)
- [Methamphetamine co-treated with SCH 23390] results in decreased expression of TTK mRNA (PMID 19564919)
- [Methamphetamine co-treated with SCH 23390] results in decreased expression of TTLL9 mRNA (PMID 19564919)
- 2,3,4,5-Tetrahydro-7,8-dihydroxy-1-phenyl-1H-3-benzazepine inhibits the reaction [Methamphetamine affects the localization of UBA1 mRNA] (PMID 18299792)
- [Methamphetamine co-treated with SCH 23390] results in increased expression of UBA2 mRNA (PMID 19564919)
- [Methamphetamine co-treated with SCH 23390] results in increased expression of UPP1 mRNA (PMID 19564919)
- [Methamphetamine co-treated with SCH 23390] results in increased expression of USPL1 mRNA (PMID 19564919)
- SCH 23390 inhibits the reaction [Methamphetamine results in increased expression of VEGFA mRNA] (PMID 19564919)
- Luteolin inhibits the reaction [Methamphetamine results in increased expression of VWF mRNA] (PMID 32035215)
- 4-phenylbutyric acid inhibits the reaction [Methamphetamine results in increased expression of XBP1 protein alternative form] (PMID 34214594)
- Melatonin inhibits the reaction [Methamphetamine results in increased expression of XBP1 mRNA alternative form] (PMID 28070110)
- Methamphetamine results in increased expression of and results in increased splicing of XBP1 mRNA (PMID 19564919)
- SCH 23390 inhibits the reaction [Methamphetamine results in increased splicing of XBP1 mRNA] (PMID 19564919)
- [Methamphetamine co-treated with SCH 23390] results in increased expression of YBX1 mRNA (PMID 19564919)
- [Methamphetamine co-treated with SCH 23390] results in increased expression of ZFP189 mRNA (PMID 19564919)
- [Methamphetamine co-treated with SCH 23390] results in decreased expression of ZFP287 mRNA (PMID 19564919)
- [Methamphetamine co-treated with SCH 23390] results in decreased expression of ZFP324 mRNA (PMID 19564919)
- [Methamphetamine co-treated with SCH 23390] results in increased expression of ZFP36 mRNA (PMID 19564919)
- [Methamphetamine co-treated with SCH 23390] results in decreased expression of ZFP688 mRNA (PMID 19564919)
- [Methamphetamine co-treated with SCH 23390] results in increased expression of ZFP949 mRNA (PMID 19564919)
- [Methamphetamine co-treated with SCH 23390] results in decreased expression of ZIC2 mRNA (PMID 19564919)
- ZMAT3 protein affects the susceptibility to Methamphetamine (PMID 17234339)

Effects on cell and tissue processes:
- 4-phenylbutyric acid inhibits the reaction [Methamphetamine results in increased apoptotic process], in Aorta, Muscle, Smooth (PMID 34214594)
- BBC3 protein affects the reaction [Methamphetamine results in increased apoptotic process], in PC12 Cells (PMID 26524635)
- BDNF protein affects the reaction [gastrodin inhibits the reaction [Methamphetamine results in increased apoptotic process]], in Cerebral Cortex, Neurons, Cells, Cultured (PMID 32162539)
- candesartan cilexetil inhibits the reaction [Methamphetamine results in increased apoptotic process], in Hippocampus (PMID 33421459)
- candesartan cilexetil inhibits the reaction [Methamphetamine results in increased apoptotic process], in Prefrontal Cortex (PMID 33421459)
- gastrodin inhibits the reaction [Methamphetamine results in increased apoptotic process], in Cerebral Cortex, Neurons, Cells, Cultured (PMID 32162539)
- IGFBP5 mutant form inhibits the reaction [Methamphetamine results in increased apoptotic process], in PC12 Cells (PMID 25127757)
- Methamphetamine results in increased apoptotic process, in PC12 Cells (PMID 25090657, 25127757, 26524635)
- Methamphetamine results in increased apoptotic process, in Neurons (PMID 19564919)
- Methamphetamine results in increased apoptotic process, in Embryo, Mammalian, Neurons, Cells, Cultured (PMID 26923100)
- Methamphetamine results in increased apoptotic process, in Hippocampus (PMID 33421459)
- Methamphetamine results in increased apoptotic process, in Prefrontal Cortex (PMID 33421459)
- Methamphetamine results in increased apoptotic process, in Aorta, Muscle, Smooth (PMID 34214594)
- Methamphetamine results in increased apoptotic process, in Cerebral Cortex, Neurons, Cells, Cultured (PMID 32162539)
- Nifedipine inhibits the reaction [Methamphetamine results in increased apoptotic process], in Embryo, Mammalian, Neurons, Cells, Cultured (PMID 26923100)
- SCH 23390 inhibits the reaction [Methamphetamine results in increased apoptotic process], in Neurons (PMID 19564919)
- [Methamphetamine results in decreased autophagosome-lysosome fusion] which results in decreased autolysosome, in Hippocampus, Neurons, Cells, Cultured (PMID 34374793)
- [Methamphetamine results in increased autophagy] which results in increased autophagosome, in Hippocampus, Neurons, Cells, Cultured (PMID 34374793)
- Methamphetamine results in decreased autophagosome-endosome fusion, in Hippocampus, Neurons, Cells, Cultured (PMID 34374793)
- STX17 protein inhibits the reaction [Methamphetamine results in decreased autophagosome-endosome fusion], in Hippocampus, Neurons, Cells, Cultured (PMID 34374793)
- Methamphetamine results in decreased autophagosome-lysosome fusion, in Hippocampus, Neurons, Cells, Cultured (PMID 34374793)
- STX17 protein inhibits the reaction [Methamphetamine results in decreased autophagosome-lysosome fusion], in Hippocampus, Neurons, Cells, Cultured (PMID 34374793)
